EC 1.14.18.1: tyrosinase (BRENDA) (part 12 of 21)
Reaction: 2 L-dopa + O2 = 2 dopaquinone + 2 H2O

Zanna, P.T.; Maida, I.; Arciuli, M.; Jimenez-Cervantes, C.; Garcia-Borron, J.C.; Cicero, R.; Guida, G. Molecular cloning and biochemical characterization of the skin tyrosinase from Rana esculenta L. (2009), Comp. Biochem. Physiol. B, 152, 234-242.
Organisms: Pelophylax lessonae
Substrates and products: L-tyrosine + O2 -> dopaquinone + H2O
Localisation: microsome
Source tissue: skin
Subunits: dimer (1 * 63000 + 1 * 68000, SDS-PAGE)
Molecular weight: 63000 Da (1 * 63000 + 1 * 68000, SDS-PAGE); 68000 Da (1 * 63000 + 1 * 68000, SDS-PAGE); 200000 Da (high molecular weight L-DOPA-positive band of the recombinant enzyme, SDS-PAGE)
Cloning: expressed in HEK-293T cells
Names used: monophenol monoxygenase; tyrosinase

Thomas-Guyon, H.; Gagnaire, B.; Bado-Nilles, A.; Bouilly, K.; Lapegue, S.; Renault, T. Detection of phenoloxidase activity in early stages of the Pacific oyster Crassostrea gigas (Thunberg) (2009), Dev. Comp. Immunol., 33, 653-659.
Organisms: Crassostrea gigas
Substrates and products: L-DOPA + O2 -> dopaquinone + H2O
Activators (+): a significant increase in phenoloxidase activity is observed from the day 13 larvae right through to the juvenile stage
Inhibitors (-): 2-mercaptoethanol (specific inhibitor); a significant reduction in phenoloxidase activity is observed from the 6 h embryo stage to the day 11 larvae; Sodium diethyldithiocarbamate (specific inhibitor); tropolone (specific inhibitor)
Source tissue: embryo; hemocyte; hemolymph; larva
Names used: phenoloxidase

Selinheimo, E.; Gasparetti, C.; Mattinen, M.; Steffensen, C.; Buchert, J.; Kruus, K. Comparison of substrate specificity of tyrosinases from Trichoderma reesei and Agaricus bisporus (2009), Enzyme Microb. Technol., 44, 1-10.
Organisms: Agaricus bisporus, Trichoderma reesei
Substrates and products: 2 catechol + O2 -> 2 1,2-benzoquinone + 2 H2O [Agaricus bisporus, Trichoderma reesei]; caffeic acid + O2 -> caffeoyl quinone + H2O [Agaricus bisporus, Trichoderma reesei]; dopamine + O2 -> ? [Agaricus bisporus, Trichoderma reesei]; Gly-Gly-L-Tyr + O2 -> ? [Agaricus bisporus, Trichoderma reesei]; Gly-L-Tyr-Gly + O2 -> ? [Agaricus bisporus, Trichoderma reesei]; hydrocaffeic acid + O2 -> ? [Agaricus bisporus, Trichoderma reesei]; L-DOPA + O2 -> dopaquinone + H2O [Agaricus bisporus, Trichoderma reesei]; L-Tyr-Gly-Gly + O2 -> ? [Agaricus bisporus, Trichoderma reesei]; L-tyrosine + O2 -> L-DOPA + H2O [Agaricus bisporus, Trichoderma reesei]; p-coumaric acid + O2 -> caffeic acid + H2O [Agaricus bisporus, Trichoderma reesei]; p-tyrosol + O2 -> 2-(3,4-dihydroxyphenyl)ethanol + H2O [Agaricus bisporus, Trichoderma reesei]; phenol + O2 -> ? [Agaricus bisporus, Trichoderma reesei]; phloretic acid + O2 -> ? [Agaricus bisporus, Trichoderma reesei]; tyramine + O2 -> ? [Agaricus bisporus, Trichoderma reesei]
KM: 0.06 mM for p-tyrosol (in 0.1 M sodium phosphate buffer (pH 7.0) at 25°C) [Agaricus bisporus]; 0.11 mM for Gly-Gly-L-Tyr (in 0.1 M sodium phosphate buffer (pH 7.0) at 25°C) [Agaricus bisporus]; 0.17 mM for L-Dopa (in 0.1 M sodium phosphate buffer (pH 7.0) at 25°C) [Agaricus bisporus]; 0.18 mM for Gly-L-Tyr-Gly (in 0.1 M sodium phosphate buffer (pH 7.0) at 25°C) [Agaricus bisporus]; 0.2 mM for L-tyrosine (in 0.1 M sodium phosphate buffer (pH 7.0) at 25°C) [Agaricus bisporus]; 0.21 mM for L-Tyr-Gly-Gly (in 0.1 M sodium phosphate buffer (pH 7.0) at 25°C) [Agaricus bisporus]; 0.25 mM for catechol (in 0.1 M sodium phosphate buffer (pH 7.0) at 25°C) [Agaricus bisporus]; 0.33 mM for phenol (in 0.1 M sodium phosphate buffer (pH 7.0) at 25°C) [Agaricus bisporus]; 0.64 mM for phloretic acid (in 0.1 M sodium phosphate buffer (pH 7.0) at 25°C) [Agaricus bisporus]; 0.75 mM for tyramine (in 0.1 M sodium phosphate buffer (pH 7.0) at 25°C) [Agaricus bisporus]; 0.8 mM for p-tyrosol (in 0.1M sodium phosphate buffer (pH 7.0) at 25°C) [Trichoderma reesei]; 0.84 mM for dopamine (in 0.1 M sodium phosphate buffer (pH 7.0) at 25°C) [Agaricus bisporus]; 0.9 mM for caffeic acid (in 0.1M sodium phosphate buffer (pH 7.0) at 25°C) [Trichoderma reesei]; 0.91 mM for Hydrocaffeic acid (in 0.1 M sodium phosphate buffer (pH 7.0) at 25°C) [Agaricus bisporus]; 1.4 mM for phloretic acid (in 0.1M sodium phosphate buffer (pH 7.0) at 25°C) [Trichoderma reesei]; 1.5 mM for p-coumaric acid (in 0.1M sodium phosphate buffer (pH 7.0) at 25°C) [Trichoderma reesei]; 1.69 mM for caffeic acid (in 0.1 M sodium phosphate buffer (pH 7.0) at 25°C) [Agaricus bisporus]; 2.5 mM for catechol (in 0.1M sodium phosphate buffer (pH 7.0) at 25°C) [Trichoderma reesei]; 3 mM for Hydrocaffeic acid (in 0.1M sodium phosphate buffer (pH 7.0) at 25°C) [Trichoderma reesei]; 3.1 mM for Gly-Gly-L-Tyr (in 0.1M sodium phosphate buffer (pH 7.0) at 25°C) [Trichoderma reesei]; 3.8 mM for phenol (in 0.1M sodium phosphate buffer (pH 7.0) at 25°C) [Trichoderma reesei]; 3.9 mM for Gly-L-Tyr-Gly (in 0.1M sodium phosphate buffer (pH 7.0) at 25°C) [Trichoderma reesei]; 4.5 mM for tyramine (in 0.1M sodium phosphate buffer (pH 7.0) at 25°C) [Trichoderma reesei]; 6 mM for L-Tyr-Gly-Gly (in 0.1M sodium phosphate buffer (pH 7.0) at 25°C) [Trichoderma reesei]; 7.5 mM for L-Dopa (in 0.1M sodium phosphate buffer (pH 7.0) at 25°C) [Trichoderma reesei]; 11 mM for dopamine (in 0.1M sodium phosphate buffer (pH 7.0) at 25°C) [Trichoderma reesei]
kcat: 3 s-1 for Gly-Gly-L-Tyr (in 0.1M sodium phosphate buffer (pH 7.0) at 25°C) [Agaricus bisporus]; 3.1 s-1 for Gly-L-Tyr-Gly (in 0.1M sodium phosphate buffer (pH 7.0) at 25°C) [Agaricus bisporus]; 3.2 s-1 for L-Tyr-Gly-Gly (in 0.1M sodium phosphate buffer (pH 7.0) at 25°C) [Trichoderma reesei]; 4 s-1 for L-Tyr-Gly-Gly (in 0.1M sodium phosphate buffer (pH 7.0) at 25°C) [Agaricus bisporus]; 4.2 s-1 for Gly-L-Tyr-Gly (in 0.1M sodium phosphate buffer (pH 7.0) at 25°C) [Trichoderma reesei]; 7.2 s-1 for Gly-Gly-L-Tyr (in 0.1M sodium phosphate buffer (pH 7.0) at 25°C) [Trichoderma reesei]
kcat/KM: 0.5 mM-1 s-1 for L-Tyr-Gly-Gly (in 0.1M sodium phosphate buffer (pH 7.0) at 25°C) [Trichoderma reesei]; 1.1 mM-1 s-1 for glycyl-L-tyrosylglycine (in 0.1M sodium phosphate buffer (pH 7.0) at 25°C) [Trichoderma reesei]; 2.4 mM-1 s-1 for Gly-Gly-L-Tyr (in 0.1M sodium phosphate buffer (pH 7.0) at 25°C) [Trichoderma reesei]; 17.1 mM-1 s-1 for Gly-L-Tyr-Gly (in 0.1 M sodium phosphate buffer (pH 7.0) at 25°C) [Agaricus bisporus]; 19 mM-1 s-1 for L-Tyr-Gly-Gly (in 0.1 M sodium phosphate buffer (pH 7.0) at 25°C) [Agaricus bisporus]; 26.5 mM-1 s-1 for Gly-Gly-L-Tyr (in 0.1 M sodium phosphate buffer (pH 7.0) at 25°C) [Agaricus bisporus]
Names used: monophenol, o-diphenol:oxygen oxidoreductase [Agaricus bisporus, Trichoderma reesei]; tyrosinase [Agaricus bisporus, Trichoderma reesei]

Lee, K.H.; Ab Aziz, F.H.; Syahida, A.; Abas, F.; Shaari, K.; Israf, D.A.; Lajis, N.H. Synthesis and biological evaluation of curcumin-like diarylpentanoid analogues for anti-inflammatory, antioxidant and anti-tyrosinase activities (2009), Eur. J. Med. Chem., 44, 3195-3200.
Organisms: Agaricus bisporus
Substrates and products: 1,5-bis(4-hydroxyphenyl)-1,4-pentadiene-3-one + O2 -> ?; L-DOPA + O2 -> dopaquinone + H2O
Inhibitors (-): (1E,4E)-1,5-bis(2-fluoro-4-methoxyphenyl)penta-1,4-dien-3-one; (1E,4E)-1,5-bis(4-fluorophenyl)penta-1,4-dien-3-one; (1E,4E)-1,5-bis(4-hydroxy-3-methoxyphenyl)penta-1,4-dien-3-one; (2E,6E)-2,6-bis[(4-chlorophenyl)methylidene]cyclohexanone; (2E,6E)-2,6-bis[(4-hydroxyphenyl)methylidene]cyclohexanone; 1,5-bis(4-hydroxyphenyl)-1,4-pentadiene-3-one; kojic acid
IC50: 0.06655 mM for kojic acid; 0.07905 mM for 1,5-bis(4-hydroxyphenyl)-1,4-pentadiene-3-one; 0.25 mM for (1E,4E)-1,5-bis(4-fluorophenyl)penta-1,4-dien-3-one (IC50 above 0.25 mM); 0.25 mM for (1E,4E)-1,5-bis(4-hydroxy-3-methoxyphenyl)penta-1,4-dien-3-one (IC50 above 0.25 mM); 0.25 mM for (1E,4E)-1,5-bis(2-fluoro-4-methoxyphenyl)penta-1,4-dien-3-one (IC50 above 0.25 mM); 0.25 mM for (2E,6E)-2,6-bis[(4-hydroxyphenyl)methylidene]cyclohexanone (IC50 above 0.25 mM); 0.25 mM for (2E,6E)-2,6-bis[(4-chlorophenyl)methylidene]cyclohexanone (IC50 above 0.25 mM)
Names used: tyrosinase

Perry, M.J.; Mendes, E.; Simplicio, A.L.; Coelho, A.; Soares, R.V.; Iley, J.; Moreira, R.; Francisco, A.P. Dopamine- and tyramine-based derivatives of triazenes: activation by tyrosinase and implications for prodrug design (2009), Eur. J. Med. Chem., 44, 3228-3234.
Organisms: Agaricus bisporus
Substrates and products: 3-[2-(3,4-dihydroxyphenyl)ethylaminocarbonyl]-3-methyl-1-(4-acetylphenyl)triazene + O2 -> (2E)-3-(4-acetylphenyl)-N-[2-(3,4-dioxocyclohexa-1,5-dien-1-yl)ethyl]-1-methyltriaz-2-ene-1-carboxamide + H2O; 3-[2-(3,4-dihydroxyphenyl)ethylaminocarbonyl]-3-methyl-1-(4-ethoxycarbonylphenyl)triazene + O2 -> ethyl 4-[(1E)-3-[[2-(3,4-dioxocyclohexa-1,5-dien-1-yl)ethyl]carbamoyl]-3-methyltriaz-1-en-1-yl]benzoate + H2O; 3-[2-(3,4-dihydroxyphenyl)ethylaminocarbonyl]-3-methyl-1-(4-tolyl)triazene + O2 -> (2E)-N-[2-(3,4-dioxocyclohexa-1,5-dien-1-yl)ethyl]-1-methyl-3-(4-methylphenyl)triaz-2-ene-1-carboxamide + H2O; 3-[2-(4-hydroxyphenyl)ethylaminocarbonyl]-3-methyl-1-(4-acetylphenyl)triazene + O2 -> (2E)-3-(4-acetylphenyl)-1-methyl-N-[2-(4-oxocyclohexa-1,5-dien-1-yl)ethyl]triaz-2-ene-1-carboxamide + H2O; 3-[2-(4-hydroxyphenyl)ethylaminocarbonyl]-3-methyl-1-(4-cyanophenyl)triazene + O2 -> (2E)-3-(4-cyanophenyl)-1-methyl-N-[2-(4-oxocyclohexa-1,5-dien-1-yl)ethyl]triaz-2-ene-1-carboxamide + H2O; 3-[2-(4-hydroxyphenyl)ethylaminocarbonyl]-3-methyl-1-(4-ethoxycarbonylphenyl)triazene + O2 -> ethyl 4-[(1E)-3-methyl-3-[[2-(4-oxocyclohexa-1,5-dien-1-yl)ethyl]carbamoyl]triaz-1-en-1-yl]benzoate + H2O; 3-[2-(4-hydroxyphenyl)ethylaminocarbonyl]-3-methyl-1-(4-tolyl)triazene + O2 -> (2E)-1-methyl-3-(4-methylphenyl)-N-[2-(4-oxocyclohexa-1,5-dien-1-yl)ethyl]triaz-2-ene-1-carboxamide + H2O
KM: 0.31 mM for 3-[2-(4-hydroxyphenyl)ethylaminocarbonyl]-3-methyl-1-(4-cyanophenyl)triazene (in phosphate buffer (pH 7.4), at 37°C); 0.71 mM for 3-[2-(3,4-dihydroxyphenyl)ethylaminocarbonyl]-3-methyl-1-(4-ethoxycarbonylphenyl)triazene (in phosphate buffer (pH 7.4), at 37°C)
kcat: 0.6 s-1 for 3-[2-(4-hydroxyphenyl)ethylaminocarbonyl]-3-methyl-1-(4-cyanophenyl)triazene (in phosphate buffer (pH 7.4), at 37°C); 6 s-1 for 3-[2-(3,4-dihydroxyphenyl)ethylaminocarbonyl]-3-methyl-1-(4-ethoxycarbonylphenyl)triazene (in phosphate buffer (pH 7.4), at 37°C)
Names used: tyrosinase

Yan, Q.; Cao, R.; Yi, W.; Chen, Z.; Wen, H.; Ma, L.; Song, H. Inhibitory effects of 5-benzylidene barbiturate derivatives on mushroom tyrosinase and their antibacterial activities (2009), Eur. J. Med. Chem., 44, 4235-4243.
Organisms: Agaricus bisporus
Substrates and products: L-DOPA + O2 -> dopaquinone + H2O
Inhibitors (-): 4-hydroxybenzaldehyde (16.4% inhibition at 0.2 mM); 4-methoxycinnamic acid (46.62% inhibition at 0.2 mM); 5-(4-(2-(2-methoxyethoxy)ethoxy)benzyl)-2-thioxodihydropyrimidine-4,6(1H,5H)-dione (97.49% inhibition at 0.2 mM); 5-(4-(2-(2-methoxyethoxy)ethoxy)benzyl)pyrimidine-2,4,6(1H,3H,5H)trione (14.3% inhibition at 0.2 mM); 5-(4-(2-(2-methoxyethoxy)ethoxy)benzylidene)-2-thioxodihydropyrimidine-4,6(1H,5H)-dione (complete inhibition at 0.2 mM); 5-(4-(2-(2-methoxyethoxy)ethoxy)benzylidene)pyrimidine-2,4,6(1H,3H,5H)-trione (88.67% inhibition at 0.2 mM); 5-(4-(2-butoxyethoxy)benzyl)-2-thioxodihydropyrimidine-4,6(1H,5H)-dione (78.67% inhibition at 0.2 mM); 5-(4-(2-butoxyethoxy)benzylidene)-2-thioxodihydropyrimidine-4,6(1H,5H)-dione (85.88% inhibition at 0.2 mM); 5-(4-(2-butoxyethoxy)benzylidene)pyrimidine-2,4,6(1H,3H,5H)-trione (complete inhibition at 0.2 mM); 5-(4-(2-hydroxyethoxy)benzyl)-2-thioxodihydropyrimidine-4,6(1H,5H)-dione (95.86% inhibition at 0.2 mM); 5-(4-(2-hydroxyethoxy)benzyl)pyrimidine-2,4,6(1H,3H,5H)-trione (5.27% inhibition at 0.2 mM); 5-(4-(2-hydroxyethoxy)benzylidene)-2-thioxodihydropyrimidine-4,6(1H,5H)-dione (16.54% inhibition at 0.2 mM); 5-(4-(2-hydroxyethoxy)benzylidene)pyrimidine-2,4,6(1H,3H,5H)-trione (22.41% inhibition at 0.2 mM); 5-(4-(2-methoxyethoxy)benzyl)-2-thioxodihydropyrimidine-4,6(1H,5H)-dione (complete inhibition at 0.2 mM); 5-(4-(2-methoxyethoxy)benzyl)pyrimidine-2,4,6(1H,3H,5H)-trione (23.12% inhibition at 0.2 mM); 5-(4-(2-methoxyethoxy)benzylidene)-2-thioxodihydropyrimidine-4,6(1H,5H)-dione (complete inhibition at 0.2 mM); 5-(4-(2-methoxyethoxy)benzylidene)pyrimidine-2,4,6(1H,3H,5H)-trione (complete inhibition at 0.2 mM); 5-(4-(4-methoxy)benzylidene)pyrimidine-2,4,6(1H,3H,5H)-trione (12.2% inhibition at 0.2 mM); 5-(4-(4-methoxybutoxy)benzyl)-2-thioxodihydropyrimidine-4,6(1H,5H)-dione (9.85% inhibition at 0.2 mM); 5-(4-(4-methoxyethoxy)benzyl)pyrimidine-2,4,6(1H,3H,5H)-trione (1.15% inhibition at 0.2 mM); 5-(4-(4-methoxyethoxy)benzylidene)-2-thioxodihydropyrimidine-4,6(1H,5H)-dione (complete inhibition at 0.2 mM); 5-(4-hydroxybenzyl)-2-thioxo-dihydropyrimidine-4,6(1H,5H)-dione (complete inhibition at 0.2 mM); 5-(4-hydroxybenzyl)pyrimidine-2,4,6(1H,3H,5H)-trione (47.5% inhibition at 0.2 mM); 5-(4-hydroxybenzylidene)-2-thioxo-dihydropyrimidine-4,6(1H,5H)-dione (complete inhibition at 0.2 mM); 5-(4-hydroxybenzylidene)pyrimidine-2,4,6(1H,3H,5H)-trione (complete inhibition at 0.2 mM); Barbituric acid (5.95% inhibition at 0.2 mM); 5-(4-(2-butoxyethoxy)benzyl)pyrimidine-2,4,6(1H,3H,5H)-trione is not active against tyrosinase; Thiobarbituric acid (8.21% inhibition at 0.2 mM)
IC50: 0.01398 mM for 5-(4-hydroxybenzylidene)pyrimidine-2,4,6(1H,3H,5H)-trione (in 50 mM Na2HPO4-NaH2PO4 buffer (pH 6.8), at 25°C); 0.01449 mM for 5-(4-hydroxybenzylidene)-2-thioxo-dihydropyrimidine-4,6(1H,5H)-dione (in 50 mM Na2HPO4-NaH2PO4 buffer (pH 6.8), at 25°C); 0.02843 mM for 5-(4-(2-methoxyethoxy)benzylidene)-2-thioxodihydropyrimidine-4,6(1H,5H)-dione (in 50 mM Na2HPO4-NaH2PO4 buffer (pH 6.8), at 25°C); 0.0342 mM for 5-(4-(2-(2-methoxyethoxy)ethoxy)benzylidene)-2-thioxodihydropyrimidine-4,6(1H,5H)-dione (in 50 mM Na2HPO4-NaH2PO4 buffer (pH 6.8), at 25°C); 0.04545 mM for 5-(4-(2-butoxyethoxy)benzylidene)pyrimidine-2,4,6(1H,3H,5H)-trione (in 50 mM Na2HPO4-NaH2PO4 buffer (pH 6.8), at 25°C); 0.07002 mM for 5-(4-hydroxybenzyl)-2-thioxo-dihydropyrimidine-4,6(1H,5H)-dione (in 50 mM Na2HPO4-NaH2PO4 buffer (pH 6.8), at 25°C); 0.07542 mM for 5-(4-(2-methoxyethoxy)benzylidene)pyrimidine-2,4,6(1H,3H,5H)-trione (in 50 mM Na2HPO4-NaH2PO4 buffer (pH 6.8), at 25°C); 0.0778 mM for 5-(4-(4-methoxyethoxy)benzylidene)-2-thioxodihydropyrimidine-4,6(1H,5H)-dione (in 50 mM Na2HPO4-NaH2PO4 buffer (pH 6.8), at 25°C); 0.1074 mM for 5-(4-(2-butoxyethoxy)benzylidene)-2-thioxodihydropyrimidine-4,6(1H,5H)-dione (in 50 mM Na2HPO4-NaH2PO4 buffer (pH 6.8), at 25°C); 0.1128 mM for 5-(4-(2-methoxyethoxy)benzyl)-2-thioxodihydropyrimidine-4,6(1H,5H)-dione (in 50 mM Na2HPO4-NaH2PO4 buffer (pH 6.8), at 25°C); 0.1325 mM for 5-(4-(2-(2-methoxyethoxy)ethoxy)benzyl)-2-thioxodihydropyrimidine-4,6(1H,5H)-dione (in 50 mM Na2HPO4-NaH2PO4 buffer (pH 6.8), at 25°C); 0.1374 mM for 5-(4-(2-(2-methoxyethoxy)ethoxy)benzylidene)pyrimidine-2,4,6(1H,3H,5H)-trione (in 50 mM Na2HPO4-NaH2PO4 buffer (pH 6.8), at 25°C); 0.1559 mM for 5-(4-(2-hydroxyethoxy)benzyl)-2-thioxodihydropyrimidine-4,6(1H,5H)-dione (in 50 mM Na2HPO4-NaH2PO4 buffer (pH 6.8), at 25°C); 0.1793 mM for 5-(4-(2-butoxyethoxy)benzyl)-2-thioxodihydropyrimidine-4,6(1H,5H)-dione (in 50 mM Na2HPO4-NaH2PO4 buffer (pH 6.8), at 25°C); 0.2 mM for 5-(4-(2-hydroxyethoxy)benzylidene)pyrimidine-2,4,6(1H,3H,5H)-trione (IC50 above 0.2 mM, in 50 mM Na2HPO4-NaH2PO4 buffer (pH 6.8), at 25°C); 0.2 mM for 5-(4-(4-methoxy)benzylidene)pyrimidine-2,4,6(1H,3H,5H)-trione (IC50 above 0.2 mM, in 50 mM Na2HPO4-NaH2PO4 buffer (pH 6.8), at 25°C); 0.2 mM for 5-(4-(2-hydroxyethoxy)benzylidene)-2-thioxodihydropyrimidine-4,6(1H,5H)-dione (IC50 above 0.2 mM, in 50 mM Na2HPO4-NaH2PO4 buffer (pH 6.8), at 25°C); 0.2 mM for 5-(4-hydroxybenzyl)pyrimidine-2,4,6(1H,3H,5H)-trione (IC50 above 0.2 mM, in 50 mM Na2HPO4-NaH2PO4 buffer (pH 6.8), at 25°C); 0.2 mM for 5-(4-(2-hydroxyethoxy)benzyl)pyrimidine-2,4,6(1H,3H,5H)-trione (IC50 above 0.2 mM, in 50 mM Na2HPO4-NaH2PO4 buffer (pH 6.8), at 25°C); 0.2 mM for 5-(4-(2-methoxyethoxy)benzyl)pyrimidine-2,4,6(1H,3H,5H)-trione (IC50 above 0.2 mM, in 50 mM Na2HPO4-NaH2PO4 buffer (pH 6.8), at 25°C); 0.2 mM for 5-(4-(2-(2-methoxyethoxy)ethoxy)benzyl)pyrimidine-2,4,6(1H,3H,5H)trione (IC50 above 0.2 mM, in 50 mM Na2HPO4-NaH2PO4 buffer (pH 6.8), at 25°C); 0.2 mM for 5-(4-(4-methoxyethoxy)benzyl)pyrimidine-2,4,6(1H,3H,5H)-trione (IC50 above 0.2 mM, in 50 mM Na2HPO4-NaH2PO4 buffer (pH 6.8), at 25°C); 0.2 mM for 5-(4-(4-methoxybutoxy)benzyl)-2-thioxodihydropyrimidine-4,6(1H,5H)-dione (IC50 above 0.2 mM, in 50 mM Na2HPO4-NaH2PO4 buffer (pH 6.8), at 25°C); 1.22 mM for 4-hydroxybenzaldehyde (in 50 mM Na2HPO4-NaH2PO4 buffer (pH 6.8), at 25°C)
Names used: tyrosinase

Nikodinovic-Runic, J.; Martin, L.B.; Babu, R.; Blau, W.; OConnor, K.E. Characterization of melanin-overproducing transposon mutants of Pseudomonas putida F6 (2009), FEMS Microbiol. Lett., 298, 174-183.
Organisms: Pseudomonas putida
Protein: F6 strain wild-type and 2 mutants overproducing melanin, F6-HDO with disrupted homogentisate 1,2-dioxygenase gene and F6-TR with disrupted transcriptional regulator gene
Natural substrates and products: L-tyrosine + L-dopa + O2 -> L-dopa + dopaquinone + H2O (air saturated 50 mM phosphate buffer, pH 7.0, 30°C; product: polymerizes to form melanin-like pigments)
Activators (+): ferulic acid
Specific activity: no measurable activity in homogentisate 1,2-dioxygenase mutant (grown on citrate and tyrosine) within the 2 h time frame of the enzyme assay, substrate L-tyrosine (1 mM), air saturated 50 mM phosphate buffer, pH 7.0, 30°C; 0.001 µmol/min/mg (wild-type (grown on citrate and L-tyrosine), substrate L-tyrosine (1 mM), air saturated 50 mM phosphate buffer, pH 7.0, 30°C); 0.0012 µmol/min/mg (wild-type (grown on citrate), substrate L-tyrosine (1 mM), air saturated 50 mM phosphate buffer, pH 7.0, 30°C); 0.0014 µmol/min/mg (homogentisate 1,2-dioxygenase (grown on citrate), substrate L-tyrosine (1 mM), air saturated 50 mM phosphate buffer, pH 7.0, 30°C); 0.0042 µmol/min/mg (transcription regulator mutant (grown on citrate), substrate L-tyrosine (1 mM), air saturated 50 mM phosphate buffer, pH 7.0, 30°C); 0.0047 µmol/min/mg (transcription regulator mutant (grown on citrate and L-tyrosine), substrate L-tyrosine (1 mM), air saturated 50 mM phosphate buffer, pH 7.0, 30°C); 0.0124 µmol/min/mg (homogentisate 1,2-dioxygenase mutant (grown on citrate and ferulic acid), substrate L-tyrosine (1 mM), air saturated 50 mM phosphate buffer, pH 7.0, 30°C, 3.8fold lower activity than wild-type); 0.0466 µmol/min/mg (wild-type (grown on citrate and ferulic acid), substrate L-tyrosine (1 mM), air saturated 50 mM phosphate buffer, pH 7.0, 30°C, consumption of 46.6 nmol L-tyrosine/min/mg protein after 2 h); 0.173 µmol/min/mg (transcription regulator mutant (grown on citrate and ferulic acid), substrate L-tyrosine (1 mM), air saturated 50 mM phosphate buffer, pH 7.0, 30°C, 3.7fold higher activity than wild-type)
Variants: homogentisate 1,2-dioxygenase mutant with 3.8fold lower tyrosine activity compared to wild-type (induced with ferulic acid), no detectable activity with L-tyrosine induction within 2 h, pigment production 6fold higher than in wild-type after 20 h, biomass yield of mutant grown on tyrosine as sole carbon and energy source is 1.2fold lower than wild-type, higher UV (5 min at 254 nm) survival rate of both mutants (73-79%) than wild-type (42%) (colonies grown on agar plates and resuspended), 1.5fold smaller zones of inhibition under 10 mM hydrogen peroxide stress compared to wild-type and transcriptional regulator mutant, transcription regulator mutant with 3.7fold higher tyrosine activity compared to wild-type (induced with ferulic acid), 3.5fold higher activity without induction, 4.7fold higher activity with tyrosine induction, higher UV resistance than wild-type and similar melanin production as wild-type after 48 h (higher levels only after long term incubation), tyrosine uptake 8times higher than in wild-type (after an initial lag-phase of 3 h). Laccase and superoxide dismutase activity is similar in wild-type and both mutants, catalase activity is 1.5fold higher in homogentisate 1,2-dioxygenase mutant and peroxidase activity 2.1fold higher than wild-type, transcription regulator mutant with similar catalase activity as wild-type, and with 2.3fold lower peroxidase activity than wild-type
Cloning: Escherichia coli CC118gammapir with plasmid mini-Tn5 derivative pUT-Km1 (transposon donor to introduce mutagenisis), Escherichia coli HB101 with plasmid pRK600 (helper), and Escherichia coli TOP 10 as general cloning host for triparental mating experiments with Pseudomonas putida as recipient
Purification: cell harvesting by centrifugation, washing in ice-cold 50 mM potassium phosphate buffer, pH 7, producing cell-free extract with BugBuster reagent
Names used: tyrosinase

Gao, Z.; Han, X.; Xiao, X. Purification and characterisation of polyphenol oxidase from red Swiss chard (Beta vulgaris subspecies cicla) leaves (2009), Food Chem., 117, 342-348.
Organisms: Beta vulgaris
Protein: red Swiss chard, subspecies Beta vulgaris cicla
Substrates and products: 2 catechol + O2 -> 2 1,2-benzoquinone + 2 H2O (86% relative activity compared to L-DOPA); 2,3-dimethylphenol + O2 -> ? (11% relative activity compared to L-DOPA); 4-methoxyphenol + O2 -> ? (40% relative activity compared to L-DOPA, weak monophenolase activity); chlorogenic acid + O2 -> ? (80% relative activity compared to L-DOPA); gallic acid + O2 -> ? (73% relative activity compared to L-DOPA); L-Dopa + O2 -> L-dopaquinone + H2O (100% activity); L-tyrosine + O2 -> L-DOPA + H2O (2% relative activity compared to L-DOPA, weak monophenolase activity)
Metals and ions: K+ (127% activity at 1 mM); Na+ (114% activity at 10 mM)
Inhibitors (-): 1,4-dithiothreitol (complete inhibition at 10 mM); ascorbic acid (completely inhibited by 10 mM ascorbic acid); beta-mercaptoethanol (complete inhibition at 10 mM); Ca2+ (65% residual activity at 10 mM); cetyl trimethylammonium bromide (46% residual activity at 0.2% (v/v)); Citric acid (65% residual activity at 10 mM); Co2+ (75% residual activity at 10 mM); Cu2+ (50% residual activity at 1 mM); cysteine (complete inhibition at 10 mM); EDTA (81% residual activity at 10 mM); Mg2+ (65% residual activity at 10 mM); Mn2+ (75% residual activity at 10 mM); Sodium azide (83% residual activity at 10 mM); Sodium diethyldithiocarbamate (complete inhibition at 10 mM); Sodium metabisulfite (complete inhibition at 10 mM); sodium sulfite (complete inhibition at 10 mM); Thiourea (complete inhibition at 10 mM); Tween 20 (84% residual activity at 10 mM); Zn2+ (77% residual activity at 10 mM)
Source tissue: leaf
Subunits: monomer (1 * 41000, SDS-PAGE)
Molecular weight: 41000 Da (SDS-PAGE)
pH optimum: 7.5
pH range: 6.5-10 (pH 6.5: about 60% of maximal activity, pH 10.0: about 10% of maximal activity)
Temperature optimum: 45 °C
Temperature range: 30-70 °C (about 55% of maximal activity at 30°C and at 70°C)
pH stability: 3-10 (stable between pH 4.0 and 10.0 retaining more than 80% of its activity in the pH range of 5.0-9.0, PPO is rapidly inactivated by the pH below 5.0, the activity of recombinant PPO gradually increases with pH value in the range of 5-7, the activity decreases rapidly below and above pH 7.5, more than 70% of the optimal activity is kept between pH 7.5 and 10.0, after incubating at pH 11.0 for 1 h the recombinant PPO still retains 74% of its activity whereas at pH 3.0 it is left with only 39.4%)
Thermal stability: 10-70 °C (the activity of recombinant PPO gradually increases with temperature ranging from 10 to 45°C, but followed by a decrease at higher temperatures, the residual soluble PPO activity remains above 60% after 40 min at 30, 40 and 50°C and then decreases significantly when temperature reaches at 60°C, with only 55% activity in just 10 min. When the temperature is raised to 80°C, the enzyme retains less than 18% of its original activity after 20 min and even less after prolonged incubation.)
Purification: ammonium sulfate fractionation, DEAE-Sepharose column chromatography and Sephadex G-75 gel filtration
Names used: polyphenol oxidase; PPO

Yi, W.; Wu, X.; Cao, R.; Song, H.; Ma, L. Biological evaluations of novel vitamin C esters as mushroom tyrosinase inhibitors and antioxidants (2009), Food Chem., 117, 381-386.
Organisms: Agaricus bisporus
Substrates and products: L-DOPA + O2 -> dopaquinone + H2O
Inhibitors (-): 2-(3,4-dihydroxy-5-oxo-2,5-dihydrofuran-2-yl)-2-hydroxyethyl 3,4,5-trihydroxybenzoate (mixed-type inhibitor); D-ascorbic acid-6-p-hydroxybenzoic acid ester (irreversible inhibitor)
IC50: 0.16 mM for 2-(3,4-dihydroxy-5-oxo-2,5-dihydrofuran-2-yl)-2-hydroxyethyl 3,4,5-trihydroxybenzoate (in 50 mM phosphate buffer (pH 6.8) for 10 min at 25°C); 0.58 mM for D-ascorbic acid-6-p-hydroxybenzoic acid ester (in 50 mM phosphate buffer (pH 6.8) for 10 min at 25°C)
Names used: polyphenol oxidase; PPO; tyrosinase

Tsao, I.Y.; Lin, U.S.; Christensen, B.M.; Chen, C.C. Armigeres subalbatus prophenoloxidase III: Cloning, characterization and potential role in morphogenesis (2009), Insect Biochem. Mol. Biol., 39, 96-104.
Organisms: Armigeres subalbatus
Protein: Q6RX65
Substrates and products: L-DOPA + O2 -> dopaquinone + H2O
Function: physiological function (knockdown of As-pro-PO III expression in pupae using double-stranded RNA results in high pupal mortality and deformed adults that subsequently died following emergence)
Expression: pro-PO III mRNA is persistently expressed in adult mosquitoes and is not significantly affected by blood feeding, microfilariae inoculation, or Escherichia coli inoculation, but expression levels of pro-PO III fluctuate in larval and pupal stages
Source tissue: adult; larva; pupa
Names used: monophenol, L-Dopa: oxidoreductase; phenoloxidase; pro-PO III; prophenoloxidase III

Munoz-Munoz, J.L.; Garcia-Molina, F.; Garcia-Molina, M.; Tudela, J.; Garcia-Canovas, F.; Rodriguez-Lopez, J.N. Ellagic acid: characterization as substrate of polyphenol oxidase (2009), IUBMB Life, 61, 171-177.
Organisms: Agaricus bisporus
Substrates and products: ellagic acid + O2 -> ? (high affinity substrate)
Inhibitors (-): ellagic acid is not an inhibitor of polyphenol oxidase
KM: 0.015 mM for O2 (at pH 4.5); 0.016 mM for O2 (at pH 7.0); 0.1 mM for ellagic acid (at pH 7.0); 0.12 mM for ellagic acid (at pH 4.5)
Names used: polyphenol oxidase; PPO; tyrosinase

Garcia-Carreno, F.L.; Cota, K.; Navarrete Del Toro, M.A. Phenoloxidase activity of hemocyanin in whiteleg shrimp Penaeus vannamei: conversion, characterization of catalytic properties, and role in postmortem melanosis (2008), J. Agric. Food Chem., 56, 6454-6459.
Organisms: Penaeus vannamei
Protein: whiteleg shrimp
Substrates and products: L-DOPA + O2 -> dopaquinone + H2O; L-tyrosine + O2 -> L-DOPA + H2O; native hemocyanin in whiteleg shrimp does not have phenoloxidase activity, but when incubated with SDS, hemocyanin is converted into hemocyanin-phenoloxidase; tyramine + O2 -> 4-(2-aminoethyl)cyclohexa-3,5-diene-1,2-dione + H2O
Activators (+): chymotrypsin (chymotrypsin is more effective in converting hemocyanin to hemocyanin-phenoloxidase than is trypsin); SDS (hemocyanin-phenoloxidase activity increases with increasing concentrations of SDS, up to 2.22 mM); Trypsin (trypsin has only a weak effect on hemocyanin conversion to hemocyanin-phenoloxidase, compared to SDS)
KM: 1.5 mM for L-Dopa (in 15 mM Tris-HCl at pH 7.8, with 5 mM CaCl2 and 5 mM MgCl2)
Source tissue: hemolymph
Temperature optimum: 45 °C (about 45°C)
Purification: Sepharose 6B column chromatography
Names used: Hc-phenoloxidase; HcPO; monophenol, L-DOPA: oxygen oxidoreductase; polyphenoloxidase; tyrosinase

Jeong, S.H.; Ryu, Y.B.; Curtis-Long, M.J.; Ryu, H.W.; Baek, Y.S.; Kang, J.E.; Lee, W.S.; Park, K.H. Tyrosinase inhibitory polyphenols from roots of Morus lhou (2009), J. Agric. Food Chem., 57, 1195-1203.
Organisms: Agaricus bisporus
Substrates and products: L-DOPA + O2 -> dopaquinone + H2O; L-tyrosine + O2 -> dopaquinone + H2O
Inhibitors (-): 8-isoprenyl-5'-geranyl-5,7,2',4'-tetrahydroxy flavanone (competitive inhibitor); albafuran A; kojic acid; kuwanon A; kuwanon E (competitive inhibitor); kuwanon U; moracin M (competitive inhibitor); moracin N (competitive inhibitor); moracinoside M (competitive inhibitor); morusinol; neocyclomorusin (competitive inhibitor); norartocarpetin (competitive inhibitor); steppogenin (competitive inhibitor)
IC50: 0.0012 mM for norartocarpetin (using L-tyrosine as substrate, in 0.25 M phosphate buffer (pH 6.8), at 30°C); 0.0013 mM for steppogenin (using L-tyrosine as substrate, in 0.25 M phosphate buffer (pH 6.8), at 30°C); 0.0074 mM for moracin M (using L-tyrosine as substrate, in 0.25 M phosphate buffer (pH 6.8), at 30°C); 0.0163 mM for kojic acid (using L-tyrosine as substrate, in 0.25 M phosphate buffer (pH 6.8), at 30°C); 0.0265 mM for steppogenin (using L-DOPA as substrate, in 0.25 M phosphate buffer (pH 6.8), at 30°C); 0.0442 mM for 8-isoprenyl-5'-geranyl-5,7,2',4'-tetrahydroxy flavanone (using L-tyrosine as substrate, in 0.25 M phosphate buffer (pH 6.8), at 30°C); 0.0475 mM for kuwanon E (using L-tyrosine as substrate, in 0.25 M phosphate buffer (pH 6.8), at 30°C); 0.0646 mM for moracin M (using L-DOPA as substrate, in 0.25 M phosphate buffer (pH 6.8), at 30°C); 0.0825 mM for moracinoside M (using L-tyrosine as substrate, in 0.25 M phosphate buffer (pH 6.8), at 30°C); 0.0985 mM for albafuran A (using L-tyrosine as substrate, in 0.25 M phosphate buffer (pH 6.8), at 30°C); 0.1274 mM for neocyclomorusin (using L-tyrosine as substrate, in 0.25 M phosphate buffer (pH 6.8), at 30°C); 0.1318 mM for kuwanon A (using L-tyrosine as substrate, in 0.25 M phosphate buffer (pH 6.8), at 30°C); 0.1603 mM for moracin N (using L-tyrosine as substrate, in 0.25 M phosphate buffer (pH 6.8), at 30°C); 0.2 mM for norartocarpetin (IC50 above 0.2 mM, using L-DOPA as substrate, in 0.25 M phosphate buffer (pH 6.8), at 30°C); 0.2 mM for kuwanon A (IC50 above 0.2 mM, using L-DOPA as substrate, in 0.25 M phosphate buffer (pH 6.8), at 30°C); 0.2 mM for kuwanon E (IC50 above 0.2 mM, using L-DOPA as substrate, in 0.25 M phosphate buffer (pH 6.8), at 30°C); 0.2 mM for kuwanon U (IC50 above 0.2 mM, using L-DOPA as substrate, in 0.25 M phosphate buffer (pH 6.8), at 30°C); 0.2 mM for 8-isoprenyl-5'-geranyl-5,7,2',4'-tetrahydroxy flavanone (IC50 above 0.2 mM, using L-DOPA as substrate, in 0.25 M phosphate buffer (pH 6.8), at 30°C); 0.2 mM for morusinol (IC50 above 0.2 mM, using L-DOPA as substrate, in 0.25 M phosphate buffer (pH 6.8), at 30°C); 0.2 mM for neocyclomorusin (IC50 above 0.2 mM, using L-DOPA as substrate, in 0.25 M phosphate buffer (pH 6.8), at 30°C); 0.2 mM for moracin N (IC50 above 0.2 mM, using L-DOPA as substrate, in 0.25 M phosphate buffer (pH 6.8), at 30°C); 0.2 mM for albafuran A (IC50 above 0.2 mM, using L-DOPA as substrate, in 0.25 M phosphate buffer (pH 6.8), at 30°C); 0.2 mM for moracinoside M (IC50 above 0.2 mM, using L-DOPA as substrate, in 0.25 M phosphate buffer (pH 6.8), at 30°C); 0.2 mM for kuwanon U (IC50 above 0.2 mM, using L-tyrosine as substrate, in 0.25 M phosphate buffer (pH 6.8), at 30°C); 0.2 mM for morusinol (IC50 above 0.2 mM, using L-tyrosine as substrate, in 0.25 M phosphate buffer (pH 6.8), at 30°C)
Names used: polyphenoloxidase; PPO; tyrosinase

Liu, W.; Liu, J.; Xie, M.; Liu, C.; Liu, W.; Wan, J. Characterization and high-pressure microfluidization-induced activation of polyphenoloxidase from Chinese pear (Pyrus pyrifolia Nakai) (2009), J. Agric. Food Chem., 57, 5376-5380.
Organisms: Pyrus pyrifolia
Protein: Chinese pear, cultivar Nakai
Substrates and products: catechol + O2 -> ? (PPO has a great affinity for catechol)
Activators (+): as the treatment pressure (high-pressure microfluidization) increases, the PPO relative activity is elevated from 100% untreated to 182.57% treated at 180 MPa, PPO relative activity is enhanced as the treatment pass increases
KM: 3.8 mM for catechol (in 0.2 mM phosphate buffer at pH 6.8 and 30°C)
pH optimum: 4.5
Temperature optimum: 45 °C
pH stability: 2-10 (PPO exhibits a gradual increase in activity from pH 2.0-4.5, PPO exhibits a gradual decline in activity at pH above 4.5 with a slight recovery at pH 10.0)
Names used: polyphenoloxidase; PPO